FN1-TGM2 complex
Homo sapiens, CORUM

Overexpression of tTG increases the amount of Fn on the cell surface, enhances adhesion and spreading of fibronectin.

Functions: protein binding; cell adhesion
Purification: cross-linking study
Reference: PMID 10684262

Subunits (2):
- FN1 (fibronectin 1): Fibronectin
- TGM2 (transglutaminase 2): Protein-glutamine gamma-glutamyltransferase 2
